Compound: 1,2-Dihydroxy-8-carboxynaphthalene
KEGG compound C14093
Also called: 7,8-Dihydroxy-1-naphthalenecarboxylic acid

[Properties]
Formula: C11H8O4
Exact mass: 204.0423
Mol weight: 204.18

[Reactions]
cis-1,2-Dihydroxy-1,2-dihydro-8-carboxynaphthalene <=> 1,2-Dihydroxy-8-carboxynaphthalene (R06920, EC 1.1.-.-)
1,2-Dihydroxy-8-carboxynaphthalene + Oxygen <=> 2-Carboxy-2-hydroxy-8-carboxychromene (R06921, EC 1.13.-.-)

[Pathways]
Naphthalene degradation (map00626)
Microbial metabolism in diverse environments (map01120)

[Cross-references]
CAS: 162794-82-3
PubChem: 854329
NIKKAJI: J2.787.858J
